Reaction: D-ribose (MNXM1108051) + cytosine (MNXM761) = cytidine (MNXM1363925) + H2O (WATER)
Mass and charge balanced.

The same reaction in each source database:
- BiGG: Cytosine + D-Ribose = Cytidine + H2O H2O
- KEGG: Cytidine + H2O <=> Cytosine + D-Ribose
- MetaCyc: cytidine + H2O => D-ribofuranose + cytosine
- Rhea: cytidine + H2O = cytosine + D-ribose
- ModelSEED: H2O + Cytidine = D-Ribose + Cytosine
- VMH: Water + Cytidine => D-ribose + cytosine

Names: Cytidine hydrolase; cytidine ribohydrolase; Cytidine ribohydrolase; R02137; uridine nucleosidase; ribosylpyrimidine nucleosidase
EC numbers: 3.2.2.3 (uridine nucleosidase); 3.2.2.8 (ribosylpyrimidine nucleosidase)
Source identifiers: BiGG CYTDH, KEGG R02137, MetaCyc RXN0-361, Rhea 27958, ModelSEED rxn01541, VMH CYTDH
MetaNetX MNXR190858
